MNXR165970: sphingomyelin synthase

Reaction: a 1,2-diacyl-sn-glycerol + a sphingomyelin = an N-acylsphing-4-enine + a 1,2-diacyl-sn-glycero-3-phosphocholine
Not balanced or not checked.
Compounds:
- a 1,2-diacyl-sn-glycerol (MNXM1108364; chebi:17815), C5H6O5*2, charge 0, SMILES [*]C(=O)OC[C@H](CO)OC([*])=O
- a sphingomyelin (MNXM1364429; chebi:17636), C24H48N2O6P*, charge 0, SMILES [*]C(=O)N[C@@H](COP(=O)([O-])OCC[N+](C)(C)C)[C@H](O)/C=C/CCCCCCCCCCCCC
- an N-acylsphing-4-enine (MNXM1364138; chebi:52639), C19H36NO3*, charge 0, SMILES [*]C(=O)N[C@@H](CO)[C@H](O)/C=C/CCCCCCCCCCCCC
- a 1,2-diacyl-sn-glycero-3-phosphocholine (MNXM1364390; chebi:57643), C10H18NO8P*2, charge 0, SMILES [*]C(=O)OC[C@H](COP(=O)([O-])OCC[N+](C)(C)C)OC([*])=O
EC numbers: 2.7.8.27 (sphingomyelin synthase)

The same reaction in each source database:
- Rhea 18765: an N-acylsphing-4-enine + a 1,2-diacyl-sn-glycero-3-phosphocholine = a sphingomyelin + a 1,2-diacyl-sn-glycerol
